Particulate Matter (part 19 of 42)
Mus musculus, Comparative Toxicogenomics Database, MeSH D052638

- [Air Pollutants results in increased abundance of Particulate Matter] which results in decreased expression of LDHB mRNA (PMID 29883952)
- [Air Pollutants results in increased abundance of Particulate Matter] which results in increased expression of LDLRAD4 mRNA (PMID 32579111)
- [Air Pollutants results in increased abundance of Particulate Matter] which results in increased expression of LEMD1 mRNA (PMID 34416640)
- [Air Pollutants results in increased abundance of Particulate Matter] which results in increased expression of LENG8 mRNA (PMID 32579111)
- [Particulate Matter results in increased abundance of Nitrates] which results in increased expression of LENG9 mRNA (PMID 35964746)
- [Air Pollutants results in increased abundance of Particulate Matter] which results in increased expression of LEP mRNA (PMID 34327871)
- [Air Pollutants results in increased abundance of Particulate Matter] which results in increased expression of LEP protein (PMID 24886175)
- Particulate Matter promotes the reaction [Dietary Fats results in increased expression of LEP mRNA] (PMID 27128347)
- [Particulate Matter results in increased abundance of Nitrates] which results in increased expression of LEPROT mRNA (PMID 35964746)
- [Particulate Matter results in increased abundance of Nitrates] which results in increased expression of LETM1 mRNA (PMID 35964746)
- [Particulate Matter results in increased abundance of Nitrates] which results in increased expression of LGALS8 mRNA (PMID 35964746)
- [Tetradecanoylphorbol Acetate co-treated with Benzo(a)pyrene co-treated with Particulate Matter] results in increased expression of LGALS8 mRNA (PMID 18353537)
- [Particulate Matter results in increased abundance of Nitrates] which results in increased expression of LGALSL mRNA (PMID 35964746)
- [Soot results in increased abundance of Particulate Matter] which results in increased expression of LGR5 mRNA (PMID 37981204)
- [Air Pollutants results in increased abundance of Particulate Matter] which results in increased expression of LGR6 mRNA (PMID 34356074)
- [Air Pollutants results in increased abundance of Particulate Matter] which results in decreased expression of LHFPL1 mRNA (PMID 29883952)
- [Air Pollutants results in increased abundance of Particulate Matter] which results in increased expression of LHFPL4 mRNA (PMID 32579111)
- [Air Pollutants results in increased abundance of Particulate Matter] which results in decreased expression of LHX9 mRNA (PMID 32579111)
- [Air Pollutants results in increased abundance of Particulate Matter] which results in increased expression of LIF mRNA (PMID 36008994)
- [lipopolysaccharide, E coli O55-B5 co-treated with Particulate Matter] results in increased expression of LILRB4 mRNA (PMID 15522845)
- [Air Pollutants results in increased abundance of Particulate Matter] which results in increased expression of LILRB4B mRNA (PMID 36008994)
- [Particulate Matter results in increased abundance of Nitrates] which results in increased expression of LIMD1 mRNA (PMID 35964746)
- [Particulate Matter results in increased abundance of Nitrates] which results in increased expression of LIMD2 mRNA (PMID 35964746)
- [Air Pollutants results in increased abundance of Particulate Matter] which results in increased expression of LIME1 mRNA (PMID 32579111)
- [Particulate Matter results in increased abundance of Nitrates] which results in increased expression of LIMS1 mRNA (PMID 35964746)
- [Air Pollutants results in increased abundance of Particulate Matter] which results in increased expression of LIMS2 mRNA (PMID 36008994)
- [Air Pollutants results in increased abundance of Particulate Matter] which results in increased expression of LINGO1 mRNA (PMID 32579111)
- [Air Pollutants results in increased abundance of Particulate Matter] which results in increased phosphorylation of LIPE protein (PMID 36858098)
- [Air Pollutants results in increased abundance of Particulate Matter] which results in decreased expression of LIPH mRNA (PMID 29883952)
- [Air Pollutants results in increased abundance of Particulate Matter] which results in increased expression of LIPK mRNA (PMID 29883952)
- [Vehicle Emissions results in increased abundance of Particulate Matter] which affects the expression of LIPO4 mRNA (PMID 36293318)
- [lipopolysaccharide, E coli O55-B5 co-treated with Particulate Matter] results in increased expression of LITAF mRNA (PMID 15522845)
- [Particulate Matter results in increased abundance of Nitrates] which results in increased expression of LITAF mRNA (PMID 35964746)
- [Particulate Matter results in increased abundance of Nitrates] which results in increased expression of LLPH mRNA (PMID 35964746)
- [Particulate Matter results in increased abundance of Nitrates] which results in increased expression of LMAN2 mRNA (PMID 35964746)
- [Particulate Matter results in increased abundance of Nitrates] which results in increased expression of LMBRD1 mRNA (PMID 35964746)
- [LMNA gene mutant form affects the susceptibility to Particulate Matter] which results in decreased expression of LMNA mRNA (PMID 21222557, 21222557)
- [Air Pollutants results in increased abundance of Particulate Matter] which results in increased expression of LMTK3 mRNA (PMID 32579111)
- [Air Pollutants results in increased abundance of Particulate Matter] which results in decreased expression of LOCKD mRNA (PMID 36008994)
- [Particulate Matter results in increased abundance of Nitrates] which results in increased expression of LONP1 mRNA (PMID 35964746)
- [Vehicle Emissions results in increased abundance of Particulate Matter] which results in increased expression of LONP1 protein (PMID 29709705)
- [Particulate Matter results in increased abundance of Nitrates] which results in increased expression of LONP2 mRNA (PMID 35964746)
- [Air Pollutants results in increased abundance of Particulate Matter] which affects the expression of LONRF3 mRNA (PMID 32636363)
- [Air Pollutants results in increased abundance of Particulate Matter] which results in decreased expression of LOX mRNA (PMID 32579111)
- [Air Pollutants results in increased abundance of Particulate Matter] which results in increased expression of LOXL3 mRNA (PMID 34356074)
- [Air Pollutants results in increased abundance of Particulate Matter] which results in increased expression of LOXL4 mRNA (PMID 34356074)
- [Air Pollutants results in increased abundance of Particulate Matter] which results in increased expression of LPAR1 mRNA (PMID 32579111)
- [Air Pollutants results in increased abundance of Particulate Matter] which results in decreased expression of LPAR5 mRNA (PMID 36008994)
- [Air Pollutants results in increased abundance of Particulate Matter] which results in decreased expression of LPAR6 mRNA (PMID 36008994)
- [Particulate Matter results in increased abundance of Nitrates] which results in increased expression of LPCAT1 mRNA (PMID 35964746)
- [Air Pollutants results in increased abundance of Particulate Matter] which results in increased expression of LPCAT4 mRNA (PMID 32579111)
- [Air Pollutants results in increased abundance of Particulate Matter] which results in increased expression of LPL mRNA (PMID 36008994)
- [Air Pollutants results in increased abundance of Particulate Matter] which results in decreased expression of LPO mRNA (PMID 29883952)
- [Air Pollutants results in increased abundance of Particulate Matter] which results in increased expression of LPP mRNA (PMID 36008994)
- [Air Pollutants results in increased abundance of Particulate Matter] which results in increased expression of LPP2 mRNA (PMID 36858098)
- [Air Pollutants results in increased abundance of Particulate Matter] which results in increased expression of LRATD2 mRNA (PMID 39002939)
- [Air Pollutants results in increased abundance of Particulate Matter] which results in increased expression of LRFN1 mRNA (PMID 32579111)
- [Air Pollutants results in increased abundance of Particulate Matter] which results in increased expression of LRIF1 mRNA (PMID 32579111)
- [Air Pollutants results in increased abundance of Particulate Matter] which results in increased expression of LRIG1 mRNA (PMID 30682754)
- [Air Pollutants results in increased abundance of Particulate Matter] which results in increased expression of LRP1 mRNA (PMID 32579111)
- [Particulate Matter results in increased abundance of Nitrates] which results in increased expression of LRP10 mRNA (PMID 35964746)
- [Air Pollutants results in increased abundance of Particulate Matter] which results in increased expression of LRP12 mRNA (PMID 36008994)
- [Air Pollutants results in increased abundance of Particulate Matter] which results in decreased expression of LRP2BP mRNA (PMID 36008994)
- [Air Pollutants results in increased abundance of Particulate Matter] which results in increased expression of LRP3 mRNA (PMID 32579111)
- [Particulate Matter results in increased abundance of Nitrates] which results in increased expression of LRPAP1 mRNA (PMID 35964746)
- [Air Pollutants results in increased abundance of Particulate Matter] which results in increased expression of LRRC32 mRNA (PMID 34356074, 36008994)
- [Particulate Matter results in increased abundance of Nitrates] which results in increased expression of LRRC42 mRNA (PMID 35964746)
- [Air Pollutants results in increased abundance of Particulate Matter] which results in increased expression of LRRC47 mRNA (PMID 32579111)
- [Particulate Matter results in increased abundance of Nitrates] which results in increased expression of LRRC59 mRNA (PMID 35964746)
- [Particulate Matter results in increased abundance of Nitrates] which results in increased expression of LRRC8C mRNA (PMID 35964746)
- [Air Pollutants results in increased abundance of Particulate Matter] which results in increased expression of LRRK2 mRNA (PMID 34356074)
- [Air Pollutants results in increased abundance of Particulate Matter] which results in decreased expression of LRRN2 mRNA (PMID 29883952)
- [Air Pollutants results in increased abundance of Particulate Matter] which results in increased expression of LRRN2 mRNA (PMID 32579111)
- [Particulate Matter results in increased abundance of Nitrates] which results in increased expression of LRRN3 mRNA (PMID 35964746)
- [Vehicle Emissions results in increased abundance of Particulate Matter] which results in increased expression of LRRN3 mRNA (PMID 34429070)
- [Air Pollutants results in increased abundance of Particulate Matter] which results in increased expression of LRRTM1 mRNA (PMID 29883952)
- [Particulate Matter results in increased abundance of Nitrates] which results in increased expression of LSM1 mRNA (PMID 35964746)
- [Particulate Matter results in increased abundance of Nitrates] which results in increased expression of LSM10 mRNA (PMID 35964746)
- [Particulate Matter results in increased abundance of Nitrates] which results in increased expression of LSM12 mRNA (PMID 35964746)
- [Particulate Matter results in increased abundance of Nitrates] which results in increased expression of LSM3 mRNA (PMID 35964746)
- [Particulate Matter results in increased abundance of Nitrates] which results in increased expression of LSM4 mRNA (PMID 35964746)
- [Particulate Matter results in increased abundance of Nitrates] which results in increased expression of LSM5 mRNA (PMID 35964746)
- [Particulate Matter results in increased abundance of Nitrates] which results in increased expression of LSP1 mRNA (PMID 35964746)
- [Air Pollutants results in increased abundance of Particulate Matter] which results in decreased expression of LSS mRNA (PMID 32780721)
- [Air Pollutants results in increased abundance of Particulate Matter] which results in increased expression of LTA mRNA (PMID 36008994)
- LTA protein affects the reaction [Particulate Matter results in decreased expression of UCP1] (PMID 28917655)
- LTA protein affects the susceptibility to Particulate Matter (PMID 28917655)
- [Air Pollutants results in increased abundance of Particulate Matter] which results in increased expression of LTB mRNA (PMID 36008994)
- [Particulate Matter results in increased abundance of Nitrates] which results in increased expression of LTB mRNA (PMID 35964746)
- [Particulate Matter results in increased abundance of Nitrates] which results in increased expression of LTBP1 mRNA (PMID 35964746)
- [Air Pollutants results in increased abundance of Particulate Matter] which results in increased expression of LTBP4 mRNA (PMID 32579111)
- [Vehicle Emissions results in increased abundance of Particulate Matter] which results in increased expression of LTBP4 mRNA (PMID 36246901)
- [Air Pollutants results in increased abundance of Particulate Matter] which results in increased expression of LTBR mRNA (PMID 20932730)
- [Air Pollutants results in increased abundance of Particulate Matter] which results in increased expression of LTK mRNA (PMID 32579111)
- [Particulate Matter results in increased abundance of Nitrates] which results in increased expression of LTV1 mRNA (PMID 35964746)
- [Air Pollutants results in increased abundance of Particulate Matter] which results in increased expression of LUM mRNA (PMID 32579111)
- [Particulate Matter results in increased abundance of Nitrates] which results in increased expression of LY6D mRNA (PMID 35964746)
- [Particulate Matter results in increased abundance of Nitrates] which results in increased expression of LY6E mRNA (PMID 35964746)
- [Air Pollutants results in increased abundance of Particulate Matter] which results in decreased expression of LY6G6D mRNA (PMID 29883952)
- [Air Pollutants results in increased abundance of Particulate Matter] which results in increased expression of LY75 mRNA (PMID 29883952)
- [Air Pollutants results in increased abundance of Particulate Matter] which results in decreased expression of LY86 mRNA (PMID 36008994)
- [Air Pollutants results in increased abundance of Particulate Matter] which results in increased expression of LY86 mRNA (PMID 32579111)
- [Particulate Matter results in increased abundance of Nitrates] which results in increased expression of LY86 mRNA (PMID 35964746)
- [Particulate Matter results in increased abundance of Nitrates] which results in increased expression of LYAR mRNA (PMID 35964746)
- [Particulate Matter results in increased abundance of Nitrates] which results in increased expression of LYL1 mRNA (PMID 35964746)
- [Particulate Matter results in increased abundance of Nitrates] which results in increased expression of LYN mRNA (PMID 35964746)
- [Particulate Matter results in increased abundance of Nitrates] which results in increased expression of LYNX1 mRNA (PMID 35964746)
- [Particulate Matter results in increased abundance of Nitrates] which results in increased expression of LYRM2 mRNA (PMID 35964746)
- [Air Pollutants results in increased abundance of Particulate Matter] which results in increased expression of LYSET mRNA (PMID 32579111)
- [Air Pollutants results in increased abundance of Particulate Matter] which results in increased expression of LYSMD2 mRNA (PMID 29883952)
- [Air Pollutants results in increased abundance of Particulate Matter] which results in increased expression of LYST mRNA (PMID 32579111)
- [Air Pollutants results in increased abundance of Particulate Matter] which results in increased expression of LYZ2 mRNA (PMID 32579111)
- [Particulate Matter results in increased abundance of Nitrates] which results in increased expression of LYZ2 mRNA (PMID 35964746)
- [Vehicle Emissions results in increased abundance of Particulate Matter] which results in decreased expression of LYZ2 mRNA (PMID 31568751)
- [Air Pollutants results in increased abundance of Particulate Matter] which results in increased expression of LZTFL1 mRNA (PMID 29883952)
- [Air Pollutants results in increased abundance of Particulate Matter] which results in increased expression of LZTS1 mRNA (PMID 32579111)
- [Air Pollutants results in increased abundance of Particulate Matter] which results in decreased expression of LZTS3 mRNA (PMID 29883952)
- [Particulate Matter results in increased abundance of Nitrates] which results in increased expression of M6PR mRNA (PMID 35964746)
- [Particulate Matter results in increased abundance of Nitrates] which results in increased expression of MACROD1 mRNA (PMID 35964746)
- [Particulate Matter results in increased abundance of Nitrates] which results in increased expression of MACROH2A1 mRNA (PMID 35964746)
- [Air Pollutants results in increased abundance of Particulate Matter] which results in decreased expression of MAD2L1 mRNA (PMID 36008994)
- [Particulate Matter results in increased abundance of Nitrates] which results in increased expression of MAD2L1BP mRNA (PMID 35964746)
- [Air Pollutants results in increased abundance of Particulate Matter] which results in increased expression of MADD mRNA (PMID 32579111)
- [Particulate Matter results in increased abundance of Nitrates] which results in increased expression of MAEA mRNA (PMID 35964746)
- [Air Pollutants results in increased abundance of Particulate Matter] which results in decreased expression of MAF mRNA (PMID 29883952)
- [Particulate Matter results in increased abundance of Nitrates] which results in increased expression of MAF1 mRNA (PMID 35964746)
- Diethylhexyl Phthalate promotes the reaction [Particulate Matter results in increased expression of MAFA mRNA] (PMID 36549504)
- Diethylhexyl Phthalate promotes the reaction [Particulate Matter results in increased expression of MAFA protein] (PMID 36549504)
- [Vehicle Emissions results in increased abundance of Particulate Matter] which results in increased expression of MAFA mRNA (PMID 36246901)
- [Air Pollutants results in increased abundance of Particulate Matter] which results in decreased expression of MAFB mRNA (PMID 36008994)
- [Vehicle Emissions results in increased abundance of Particulate Matter] which results in decreased expression of MAFB mRNA (PMID 31568751)
- [Air Pollutants results in increased abundance of Particulate Matter] which results in increased expression of MAFF mRNA (PMID 32780721)
- [Air Pollutants results in increased abundance of Particulate Matter] which results in increased expression of MAFG mRNA (PMID 32579111)
- [Vehicle Emissions results in increased abundance of Particulate Matter] which results in increased expression of MAGEA3 mRNA (PMID 34609516)
- [Particulate Matter results in increased abundance of Nitrates] which results in increased expression of MAGED2 mRNA (PMID 35964746)
- [Air Pollutants results in increased abundance of Particulate Matter] which results in increased expression of MAGEH1 mRNA (PMID 32579111)
- [Air Pollutants results in increased abundance of Particulate Matter] which affects the expression of MAGEL2 mRNA (PMID 32636363)
- [Air Pollutants results in increased abundance of Particulate Matter] which results in increased expression of MAGEL2 mRNA (PMID 39002939)
- [Air Pollutants results in increased abundance of Particulate Matter] which results in increased expression of MAGI2 mRNA (PMID 29883952)
- [Particulate Matter results in increased abundance of Nitrates] which results in increased expression of MAGOH mRNA (PMID 35964746)
- [Particulate Matter results in increased abundance of Nitrates] which results in increased expression of MAK16 mRNA (PMID 35964746)
- [Air Pollutants results in increased abundance of Particulate Matter] which results in increased expression of MALAT1 mRNA (PMID 32579111)
- [Vehicle Emissions results in increased abundance of Particulate Matter] which results in decreased expression of MALAT1 mRNA (PMID 31568751)
- [Air Pollutants results in increased abundance of Particulate Matter] which results in increased expression of MALT1 mRNA (PMID 36008994)
- [Air Pollutants results in increased abundance of Particulate Matter] which results in increased expression of MAML1 mRNA (PMID 32579111)
- [Particulate Matter results in increased abundance of Nitrates] which results in increased expression of MAML2 mRNA (PMID 35964746)
- [Vehicle Emissions results in increased abundance of Particulate Matter] which results in increased expression of MAMLD1 mRNA (PMID 36246901)
- [Air Pollutants results in increased abundance of Particulate Matter] which results in increased expression of MAN1C1 mRNA (PMID 32579111)
- [Air Pollutants results in increased abundance of Particulate Matter] which results in increased expression of MAN2A2 mRNA (PMID 32579111)
- [Particulate Matter results in increased abundance of Nitrates] which results in increased expression of MANF mRNA (PMID 35964746)
- [Air Pollutants results in increased abundance of Particulate Matter] which results in decreased expression of MAOB mRNA (PMID 29883952)
- [Air Pollutants results in increased abundance of Particulate Matter] which results in increased expression of MAP1A mRNA (PMID 32579111)
- [Air Pollutants results in increased abundance of Particulate Matter] which results in increased expression of MAP1LC3A mRNA (PMID 34037319)
- [Air Pollutants results in increased abundance of Particulate Matter] which results in increased expression of MAP1LC3A protein (PMID 34037319)
- Oils, Volatile inhibits the reaction [[Air Pollutants results in increased abundance of Particulate Matter] which results in increased expression of MAP1LC3A mRNA] (PMID 34037319)
- Oils, Volatile inhibits the reaction [[Air Pollutants results in increased abundance of Particulate Matter] which results in increased expression of MAP1LC3A protein] (PMID 34037319)
- [Air Pollutants results in increased abundance of Particulate Matter] which results in increased expression of and affects the localization of MAP1LC3B protein (PMID 37858773)
- [Air Pollutants results in increased abundance of Particulate Matter] which results in increased lipidation of MAP1LC3B protein (PMID 33780121)
- [Dietary Fats co-treated with Particulate Matter] results in increased expression of MAP1LC3B mRNA (PMID 29176715)
- parthenolide inhibits the reaction [[Air Pollutants results in increased abundance of Particulate Matter] which results in increased expression of MAP1LC3B protein] (PMID 37858773)
- Particulate Matter results in increased lipidation of and results in increased localization of MAP1LC3B protein (PMID 38237716)
- [Air Pollutants results in increased abundance of Particulate Matter] which results in increased expression of MAP1S mRNA (PMID 32579111)
- [Particulate Matter results in increased abundance of Nitrates] which results in increased expression of MAP1S mRNA (PMID 35964746)
- [Air Pollutants results in increased abundance of Particulate Matter] which results in decreased expression of MAP2 protein (PMID 39180775)
- [Particulate Matter results in increased abundance of Nitrates] which results in increased expression of MAP2K1 mRNA (PMID 35964746)
- [Particulate Matter results in increased abundance of Nitrates] which results in increased expression of MAP2K5 mRNA (PMID 35964746)
- [Air Pollutants results in increased abundance of Particulate Matter] which results in decreased expression of MAP2K6 mRNA (PMID 36008994)
- [Air Pollutants results in increased abundance of Particulate Matter] which results in decreased expression of MAP2K7 mRNA (PMID 29883952)
- [Particulate Matter results in increased abundance of Nitrates] which results in increased expression of MAP2K7 mRNA (PMID 35964746)
- [Particulate Matter results in increased abundance of Nitrates] which results in increased expression of MAP3K11 mRNA (PMID 35964746)
- [Air Pollutants results in increased abundance of Particulate Matter] which results in decreased expression of MAP3K12 mRNA (PMID 29883952)
- [Air Pollutants results in increased abundance of Particulate Matter] which results in decreased expression of MAP3K14 mRNA (PMID 29883952)
- [Particulate Matter results in increased abundance of Nitrates] which results in increased expression of MAP3K14 mRNA (PMID 35964746)
- [Air Pollutants results in increased abundance of Particulate Matter] which results in increased expression of MAP3K3 mRNA (PMID 32579111)
- [Particulate Matter results in increased abundance of Nitrates] which results in increased expression of MAP3K4 mRNA (PMID 35964746)
- [Air Pollutants results in increased abundance of Particulate Matter] which results in increased expression of MAP3K7 mRNA (PMID 34331613)
- [Air Pollutants results in increased abundance of Particulate Matter] which results in increased expression of MAP3K7 protein (PMID 34331613)
- [Particulate Matter results in increased abundance of Nitrates] which results in increased expression of MAP4K1 mRNA (PMID 35964746)
- [Air Pollutants results in increased abundance of Particulate Matter] which results in increased expression of MAP6 mRNA (PMID 32579111)
- [Air Pollutants results in increased abundance of Particulate Matter] which results in increased expression of MAP7 mRNA (PMID 32579111)
- [Air Pollutants results in increased abundance of Particulate Matter] which results in increased expression of MAP7D1 mRNA (PMID 32579111)
- [Particulate Matter results in increased abundance of Nitrates] which results in increased expression of MAP7D1 mRNA (PMID 35964746)
- 2-(2-amino-3-methoxyphenyl)-4H-1-benzopyran-4-one inhibits the reaction [[Particulate Matter results in increased susceptibility to [ovalbumin-alum co-treated with Ovalbumin]] which results in increased phosphorylation of MAPK1 protein] (PMID 30481581)
- Acetylcysteine promotes the reaction [Polymyxin B inhibits the reaction [Particulate Matter results in increased phosphorylation of MAPK1 protein]] (PMID 28555929)
- [Air Pollutants results in increased abundance of Particulate Matter] which results in decreased expression of MAPK1 protein modified form (PMID 35608139)
- [Air Pollutants results in increased abundance of Particulate Matter] which results in decreased phosphorylation of MAPK1 protein (PMID 24886175)
- diphenyleneiodonium inhibits the reaction [Particulate Matter results in increased phosphorylation of MAPK1 protein] (PMID 19371610)
- NCF2 protein affects the reaction [Particulate Matter results in increased phosphorylation of MAPK1 protein] (PMID 19371610)
- Particulate Matter promotes the reaction [Tobacco Smoke Pollution results in increased phosphorylation of MAPK1 protein] (PMID 22178768)
- [Particulate Matter results in increased abundance of Nitrates] which results in increased expression of MAPK1 mRNA (PMID 35964746)
- [Particulate Matter results in increased susceptibility to [ovalbumin-alum co-treated with Ovalbumin]] which results in increased phosphorylation of MAPK1 protein (PMID 30481581)
- Polymyxin B inhibits the reaction [Particulate Matter results in increased phosphorylation of MAPK1 protein] (PMID 28555929)
- Tetradecanoylphorbol Acetate inhibits the reaction [[Air Pollutants results in increased abundance of Particulate Matter] which results in decreased expression of MAPK1 protein modified form] (PMID 35608139)
- Tobacco Smoke Pollution promotes the reaction [Particulate Matter results in increased phosphorylation of MAPK1 protein] (PMID 22178768)
- [Particulate Matter results in increased abundance of Nitrates] which results in increased expression of MAPK11 mRNA (PMID 35964746)
- [Air Pollutants results in increased abundance of Particulate Matter] which results in increased expression of MAPK12 mRNA (PMID 32780721)
- [Particulate Matter results in increased abundance of Nitrates] which results in increased expression of MAPK14 mRNA (PMID 35964746)
- 2-(2-amino-3-methoxyphenyl)-4H-1-benzopyran-4-one inhibits the reaction [[Particulate Matter results in increased susceptibility to [ovalbumin-alum co-treated with Ovalbumin]] which results in increased phosphorylation of MAPK3 protein] (PMID 30481581)
- Acetylcysteine promotes the reaction [Polymyxin B inhibits the reaction [Particulate Matter results in increased phosphorylation of MAPK3 protein]] (PMID 28555929)
- [Air Pollutants results in increased abundance of Particulate Matter] which results in decreased expression of MAPK3 mRNA (PMID 20932730)
- [Air Pollutants results in increased abundance of Particulate Matter] which results in decreased expression of MAPK3 protein modified form (PMID 35608139)
- [Air Pollutants results in increased abundance of Particulate Matter] which results in decreased phosphorylation of MAPK3 protein (PMID 24886175)
- diphenyleneiodonium inhibits the reaction [Particulate Matter results in increased phosphorylation of MAPK3 protein] (PMID 19371610)
- NCF2 protein affects the reaction [Particulate Matter results in increased phosphorylation of MAPK3 protein] (PMID 19371610)
- Particulate Matter promotes the reaction [Tobacco Smoke Pollution results in increased phosphorylation of MAPK3 protein] (PMID 22178768)
- [Particulate Matter results in increased abundance of Nitrates] which results in increased expression of MAPK3 mRNA (PMID 35964746)
- [Particulate Matter results in increased susceptibility to [ovalbumin-alum co-treated with Ovalbumin]] which results in increased phosphorylation of MAPK3 protein (PMID 30481581)
- Polymyxin B inhibits the reaction [Particulate Matter results in increased phosphorylation of MAPK3 protein] (PMID 28555929)
- Tetradecanoylphorbol Acetate inhibits the reaction [[Air Pollutants results in increased abundance of Particulate Matter] which results in decreased expression of MAPK3 protein modified form] (PMID 35608139)
- Tobacco Smoke Pollution promotes the reaction [Particulate Matter results in increased phosphorylation of MAPK3 protein] (PMID 22178768)
- [Air Pollutants results in increased abundance of Particulate Matter] which results in increased expression of MAPK4 mRNA (PMID 32579111)
